Reaction: UDP-glucose:hydroquinone-O-b-D-glucosyltransferase
KEGG reaction R05769

## Equation
UDP-glucose + Hydroquinone <=> UDP + Arbutin

## Compounds
UDP (C00015, C9H14N2O12P2)
UDP-glucose (C00029, C15H24N2O17P2)
Hydroquinone (C00530, C6H6O2)
Arbutin (C06186, C12H16O7)

## Substrate-product pairs
UDP / UDP-glucose (RC00005)
Hydroquinone / Arbutin (RC00171)

## Enzymes
hydroquinone glucosyltransferase (EC 2.4.1.218)

## Cross-references
RHEA: 12563
